Organism: Homo sapiens

Receptors in cell-cell communication lists:
- LHCGR (Lutropin-choriogonadotropic hormone receptor): listed by Baccin 2019 (via LIANA), NicheNet v2

Ligand: LOC101059948